5-chloro-4-carboxymethylene-but-2-en-4-olide (cpd22747) in ModelSEED biochemistry

formula C6H2ClO4, charge -1, mass 174.0; SMILES O=C1C=C/C(=C(\Cl)C(=O)[O-])O1; InChIKey AFKYGJZZMYXBLV-HWKANZROSA-M

Synonyms: 5-chloro-trans-dienelactone

MetaCyc CPD-10633

Formed in:
- 2,3-dichloro-cis,cis-muconate <=> Cl- + 5-chloro-4-carboxymethylene-but-2-en-4-olide (rxn25912)
- 2-chloro-2-(2-chloro-5-oxofuran-2-yl)acetate <=> H+ + Cl- + 5-chloro-4-carboxymethylene-but-2-en-4-olide (rxn48533)
Consumed in:
- H2O + 5-chloro-4-carboxymethylene-but-2-en-4-olide => H+ + 5-chloromaleylacetate (rxn25913)